MNXR134382: reaction in the MetaNetX namespace

Reaction: Hexan-1-ol-6-oate = hexano-6-lactone + H2O
Not balanced or not checked.
Compounds:
- Hexan-1-ol-6-oate (MNXM11809; seedM:cpd03639)
- hexano-6-lactone (MNXM2682; chebi:17915), C6H10O2, charge 0, SMILES O=C1CCCCCO1
- H2O (WATER; mnx:WATER), H2O, charge 0, SMILES [H]O[H]

The same reaction in each source database:
- ModelSEED rxn02662: H2O + 2-Oxepanone = 2 H+ + Hexan-1-ol-6-oate
